Organism: Escherichia coli K-12 MG1655
EC: 7.1.1.7
Location: Cell inner membrane; Multi-pass membrane protein
General function: Energy production and conversion
Specific function: Cytochrome d terminal oxidase complex is the component of the aerobic respiratory chain of E.coli that predominates when cells are grown at low aeration

Reactions
Ubiquinol-8 + Oxygen => Ubiquinone-8 + Water (PMID 22102590)
Oxygen + 4 Hydrogen ion + Electron => 2 Water

Pathways
Oxidative phosphorylation (PW000919); pyruvate to cytochrome bd terminal oxidase electron transfer (PW002087)

Metabolites
Hydrogen ion; Oxygen; Ubiquinol-1; Ubiquinol-8; Ubiquinone-1; Ubiquinone-8; Water

Gene Ontology
Component: cell part; membrane
Function: catalytic activity; oxidoreductase activity
Process: metabolic process; oxidation reduction

References
PMID 9278503, PMID 15919996, PMID 1689724, PMID 3138232, PMID 2843510, PMID 16738553, PMID 1724280, PMID 8905232, PMID 16079137

Protein: Cytochrome d ubiquinol oxidase subunit 1 (cydA, b0733, UniProt P0ABJ9); also called Cytochrome bd-I oxidase subunit I, Cytochrome d ubiquinol oxidase subunit I